Disease: Occipital cortical malformation
KEGG disease H02501
Category: Congenital malformation

Occipital cortical malformation (OCCM) is an autosomal recessive disorder caused by mutations in LAMC3. OCCM is characterized by thickening and smoothening of the occipital cortex along with polymicrogyria. LAMC3 gene encodes the gamma 3 chain of the laminin family proteins, which play a crucial part in cell differentiation, migration, and adhesion.

Genes:
- LAMC3 (laminin subunit gamma 3)

Pathways:
- Integrin signaling (hsa04518)

Networks:
- Integrin signaling (nt06548)

Classification:
- Human diseases in ICD-11 classification > 20 Developmental anomalies > Structural developmental anomalies primarily affecting one body system > Structural developmental anomalies of the nervous system > LA05  Cerebral structural developmental anomalies
- Pathway-based classification of diseases > Cellular processes > nt06548  Integrin signaling

Cross-references:
- ICD-11: LA05.Y
- MeSH: D054220
- OMIM: 614115

References:
- Barak T et al. Recessive LAMC3 mutations cause malformations of occipital cortical development. Nat Genet 43:590-4 (2011) doi:10.1038/ng.836
- Urgen BM et al. Homozygous LAMC3 mutation links to structural and functional changes in visual attention networks. Neuroimage 190:242-253 (2019) doi:10.1016/j.neuroimage.2018.03.077
